Curated chemical-gene interactions, Comparative Toxicogenomics Database
Organism: Mus musculus

Effects on cell and tissue processes:
- [Memantine co-treated with the compound] inhibits the reaction [Paraoxon affects excitatory postsynaptic potential], in Hippocampus, Pyramidal Cells (PMID 27108687)
- the compound inhibits the reaction [Paraoxon affects excitatory postsynaptic potential], in Hippocampus, Pyramidal Cells (PMID 27108687)
- [Memantine co-treated with the compound] inhibits the reaction [Paraoxon affects regulation of neuronal action potential], in Hippocampus (PMID 27108687)
- the compound inhibits the reaction [Paraoxon affects regulation of neuronal action potential], in Hippocampus (PMID 27108687)
- the compound inhibits the reaction [Paraoxon affects regulation of resting membrane potential], in Hippocampus (PMID 27108687)

Compound: methylatropine (MeSH C006649)
